Rapeseed Oil
Mus musculus, Comparative Toxicogenomics Database, MeSH D000074262

Interactions in context:
- CNR1 protein affects the susceptibility to Rapeseed Oil (PMID 30241419)

Effects on cell and tissue processes:
- [CNR1 protein affects sensory perception of taste] which affects the susceptibility to Rapeseed Oil, in Tongue (PMID 30241419)
- [Rimonabant affects sensory perception of taste] which affects the susceptibility to Rapeseed Oil, in Tongue (PMID 30241419)
